Cellular pathways and metabolic processes affected by the differential abundance of proteins in M
Comparative Proteomic Analysis of Non-Bleached and Bleached Fragments of the Hydrocoral Millepora complanata Reveals Stress Response Signatures Following the 2015–2016 ENSO Event in the Mexican Caribbean. Esteban de Jesús Alcantar-Orozco, et al. Biology (Basel). 2025 Aug;14(8). PMC12383311, F3

Schematic representation of cellular pathways and metabolic processes affected by the differential abundance of proteins in M. complanata under bleaching conditions. The figure illustrates the impact of thermal stress on host cellular functions, highlighting alterations in redox homeostasis, cytoskeletal remodeling, energy metabolism (glycolysis, pentose phosphate pathway, and beta-oxidation), vesicular trafficking, autophagy, and apoptotic signaling. ↑ indicates increased protein and processes; ↓ indicates decreased protein and processes. White crosses denote counteraction. Acronyms: thioredoxin (TRX), heat shock protein 70 (HSP70), heat shock protein 70 cognate (HSC70), reactive oxygen species (ROS), pentose phosphate pathway (PPP), aldehyde dehydrogenase (ALDH), thioredoxin-dependent peroxiredoxin (TRX-d PRX), EF-hand domain-containing protein (EF), myosin motor protein (MMP), myosin regulatory protein (MRP), microtubule-associated protein 1A/1B light chain 3C-like (LC3C), ZP domain-containing protein (ZP)
